Reaction: Reduced electron-transferring flavoprotein (MNXM162270) + Short-chain trans-2,3-dehydroacyl-CoA (MNXM728529) = Electron-transferring flavoprotein (MNXM2228) + Short-chain acyl-CoA (MNXM729260)
Not balanced or not checked.

The same reaction in each source database:
- KEGG: Short-chain acyl-CoA + Electron-transferring flavoprotein <=> Short-chain trans-2,3-dehydroacyl-CoA + Reduced electron-transferring flavoprotein

Names: short-chain acyl-CoA:electron-transfer flavoprotein 2,3-oxidoreductase; short-chain acyl-CoA dehydrogenase
EC numbers: 1.3.8.1 (short-chain acyl-CoA dehydrogenase)
Source identifiers: KEGG R01178
MetaNetX MNXR106853
